cannabigerolic acid
Mus musculus, Comparative Toxicogenomics Database, MeSH C100679

Cannabigerolic acid results in increased expression of mRNA:
- Fabp4, Pparg (PMID 30611848)

Interactions in context:
- cannabigerolic acid promotes the reaction [[INS protein co-treated with Dexamethasone co-treated with 1-Methyl-3-isobutylxanthine] results in increased expression of FABP4 mRNA] (PMID 30611848)
- cannabigerolic acid promotes the reaction [[INS protein co-treated with Dexamethasone co-treated with 1-Methyl-3-isobutylxanthine] results in increased expression of PPARG mRNA] (PMID 30611848)
- cannabigerolic acid binds to and results in increased activity of PPARA protein (PMID 30611848)
- cannabigerolic acid binds to and results in increased activity of PPARG protein (PMID 30611848)

Effects on cell and tissue processes:
- cannabigerolic acid promotes the reaction [[INS protein co-treated with Dexamethasone co-treated with 1-Methyl-3-isobutylxanthine] results in increased positive regulation of lipid storage], in 3T3-L1 Cells (PMID 30611848)
